MAOB (Homo sapiens): relations recorded in Comparative Toxicogenomics Database
This database curates links between chemicals and genes. Its gene-to-gene pairs are inferred by rule, often only because both genes are linked to the same chemical, so the cited papers may not show a direct effect.

MAOB catalyses a step that follows the step catalysed by CALY [PMID 26721607, 30036687, 30753204]; CAT [PMID 11435997, 26721607, 30036687]; CYP2D6 [PMID 26721607, 26763401, 30036687]; DISC1 [PMID 26721607, 26754951, 30036687]; GDNF [PMID 12213621, 26721607, 30036687]; HMOX1 [PMID 18799798, 26721607, 30036687]; SLC18A2 [PMID 18533268, 26721607, 29908239, 30036687]; SLC22A3 [PMID 8920635, 9653080, 9830022, 12883891, 15035803, 20858707 and 2 more]; SLC29A4 [PMID 20858707, 26721607, 30036687]; SLC6A3 [PMID 8920635, 9653080, 11719704, 12719981, 15035803, 16005927 and 12 more]; SNCA [PMID 17131421, 19032594, 22319455, 26721607, 27026137, 30036687]; TNF [PMID 14999072, 26721607, 30036687]; TRAP1 [PMID 22319455, 26721607, 30036687]; VDR [PMID 26721607, 27450565, 30036687].
MAOB changes the state of AHR [PMID 15501436, 15788723, 17020875, 19615353, 20132803, 22446828 and 8 more]; CASP3 [PMID 26686552, 31676321]; CYP1B1 [PMID 26686552, 28476168]; PTK2 [PMID 26686552, 28289825]; SUV39H1 [PMID 26686552, 31676321]; TARDBP [PMID 26686552, 28476168].
MAOB controls consumption of 1-methyl-4-phenyl-1,2,3,6-tetrahydropyridine [PMID 21554916]; 2-phenylethylamine [PMID 6788990]; dopamine [PMID 26721607, 30036687]; serotonin [PMID 26721607]; sertraline [PMID 15547048]; tryptamine [PMID 26686552].
MAOB controls production of indol-3-ylacetaldehyde [PMID 8920635, 9653080, 9924972, 15035803, 16402116, 26686552].
MAOB has its expression controlled by INS [PMID 28628672]; NOG [PMID 27188386]; TGFB1 [PMID 30165855].
MAOB is affected by 1,2,3,4-tetrahydroisoquinoline [PMID 2296014]; 17beta-estradiol [PMID 17404688, 20660070, 30165855]; 2,3,7,8-tetrachlorodibenzodioxine [PMID 17942748, 20106945, 21632981]; 3,4-Methylenedioxyamphetamine [PMID 26721607]; 3,4-methylenedioxymethamphetamine [PMID 26721607]; 3-isobutyl-1-methyl-7H-xanthine [PMID 28628672]; 4,4'-sulfonyldiphenol [PMID 28628672]; CGP 52608 [PMID 28238834]; Heliotrine [PMID 26100227]; Pargyline [PMID 6493360, 20716577, 23499958, 27270453]; Phenelzine [PMID 26686552]; Rosiglitazone [PMID 22282722]; Rosmarinic Acid [PMID 27270453]; Selegiline [PMID 1686954, 1905457, 2960778, 6428144, 10927030, 11245920 and 16 more]; Senkirkine [PMID 26100227]; Tanshinone I [PMID 15849732]; aflatoxin B1 [PMID 27153756, 30157460]; baclofen [PMID 16983645]; benzo[a]pyrene [PMID 26238291, 27901495, 32234424]; benzyl benzoate [PMID 27270453]; benzyl cinnamate [PMID 27270453]; beta-carboline [PMID 21554916]; bis(2-ethylhexyl) phthalate [PMID 31163220]; bisphenol A [PMID 31601247]; bisphenol F [PMID 28628672].
MAOB is affected by butanal [PMID 26079696]; cadmium atom [PMID 23369406]; caffeic acid [PMID 27270453]; calcitriol [PMID 26485663]; carbamazepine [PMID 17112801, 24752500]; chlorogenic acid [PMID 27270453]; cyanocob(III)alamin [PMID 7430361]; cyclosporin A [PMID 19770486, 20106945, 23830897, 25562108, 27989131]; dexamethasone [PMID 28628672]; diclofenac [PMID 24752500]; dorsomorphin [PMID 27188386]; doxorubicin [PMID 26873546, 29803840]; ethylparaben [PMID 37690743]; fucoxanthin [PMID 31323226]; fulvestrant [PMID 31601247]; glutathione [PMID 26686552]; indometacin [PMID 28628672]; kynuramine; linezolid [PMID 14531724, 33913699]; menadione [PMID 21554916]; methotrexate [PMID 21678067]; methylene blue [PMID 21554916]; methylmercury chloride [PMID 28001369]; paracetamol [PMID 17522070, 25704631, 29067470]; perfluorooctanoic acid [PMID 26879310].
MAOB is affected by phenobarbital [PMID 28541575]; phenylpropanolamine [PMID 3961266]; pioglitazone; polycyclic arene [PMID 22579512]; progesterone [PMID 17404688, 20660070, 20864642, 22238285]; pyrrolizidine alkaloid [PMID 26100227]; quercetin [PMID 21632981]; rasagiline [PMID 19728752, 21696156, 21777011, 21923181, 21923198, 22017497]; silicon dioxide [PMID 25895662]; sunitinib [PMID 31533062]; trichostatin A [PMID 24935251]; triclosan [PMID 30510588]; troglitazone [PMID 22282722]; uranium atom [PMID 30076899]; urethane [PMID 28818685]; valproic acid [PMID 23179753, 25979313, 26272509, 27188386, 28001369, 29154799 and 1 more]; vorinostat [PMID 27188386].
MAOB is in a complex with RORA.